MNXR113658: RXN-6581.c

Reaction: formaldehyde (MNXM1364673) + mycothiol (MNXM726899) = S-(hydroxymethyl)mycothiol (MNXM2726)
Mass and charge balanced.
Compounds:
- formaldehyde (MNXM1364673; chebi:16842), CH2O, charge 0, SMILES [H]C([H])=O
- mycothiol (MNXM726899; chebi:16768), C17H30N2O12S, charge 0, SMILES CC(=O)N[C@@H](CS)C(=O)N[C@H]1[C@@H](O[C@@H]2[C@H](O)[C@H](O)[C@@H](O)[C@H](O)[C@H]2O)O[C@H](CO)[C@@H](O)[C@@H]1O
- S-(hydroxymethyl)mycothiol (MNXM2726; chebi:61586), C18H32N2O13S, charge 0, SMILES CC(=O)N[C@@H](CSCO)C(=O)N[C@H]1[C@@H](O[C@@H]2[C@H](O)[C@H](O)[C@@H](O)[C@H](O)[C@H]2O)O[C@H](CO)[C@@H](O)[C@@H]1O

The same reaction in each source database:
- KEGG R10302: Formaldehyde + Mycothiol <=> S-(Hydroxymethyl)mycothiol
- MetaCyc RXN-6581: formaldehyde + mycothiol => S-(hydroxymethyl)mycothiol
- Rhea 28498: mycothiol + formaldehyde = S-(hydroxymethyl)mycothiol
- ModelSEED rxn24178 (RXN-6581.c): Formaldehyde + Mycothiol = S-(Hydroxymethyl)mycothiol
